Vitamin K epoxide reductase complex subunit 1 (gene VKORC1, UniProt Q9BQB6, HMDBP02242, locus 16p11.2); also called Vitamin K1 2,3-epoxide reductase subunit 1

Organism: Homo sapiens
Type: enzyme
EC: 1.17.4.4
Location: Endoplasmic reticulum membrane; Multi-pass membrane protein
General function: Involved in vitamin-K-epoxide reductase (warfarin-sensi
Specific function: Involved in vitamin K metabolism. Catalytic subunit of the vitamin K epoxide reductase (VKOR) complex which reduces inactive vitamin K 2,3-epoxide to active vitamin K.
Domains: VKOR (PF07884)

Reactions:
reaction R03511 (experimental data)
reaction R03645 (experimental data)
reaction R09992 (experimental data)

Pathways:
Acenocoumarol Action Pathway (SMP00269); Alteplase Action Pathway (SMP00280); Aminocaproic Acid Action Pathway (SMP00286); Anistreplase Action Pathway (SMP00281); Aprotinin Action Pathway (SMP00288); Ardeparin Action Pathway (SMP00275); Argatroban Action Pathway (SMP00276); Bivalirudin Action Pathway (SMP00277); Coagulation (SMP00586); Dicoumarol Action Pathway (SMP00656); Dicumarol Action Pathway (SMP00270); Enoxaparin Action Pathway (SMP00272); Fondaparinux Action Pathway (SMP00273); Heparin Action Pathway (SMP00274); Lepirudin Action Pathway (SMP00278); Phenindione Action Pathway (SMP00655); Phenprocoumon Action Pathway (SMP00271); Reteplase Action Pathway (SMP00285); Streptokinase Action Pathway (SMP00282); Tenecteplase Action Pathway (SMP00283); Tranexamic Acid Action Pathway (SMP00287); Ubiquinone and other terpenoid-quinone biosynthesis (map00130); Urokinase Action Pathway (SMP00284); Vitamin K Metabolism (SMP00464); Warfarin Action Pathway (SMP00268); Ximelagatran Action Pathway (SMP00279)

Associated metabolites:
Vitamin K1; Vitamin K1 2,3-epoxide; GlcCer(d18:1/16:0); Menadione (PMID 17139284, 17016423, 16677080, 16102054); Warfarin; 1,4-Dithiothreitol; Water; 2,3-Butanediol; Dicumarol (PMID 17139284, 17016423, 2424118, 11752352); Phenindione (PMID 17139284, 17016423, 9465843, 11752352); S-6-Hydroxywarfarin (PMID 17275317, 17510308, 17161452, 17413769, 17653141, 11752352); Phenprocoumon (PMID 17192772, 16201835, 2706010, 3207986, 11752352); Acenocoumarol (PMID 19515014, 15790782, 17596133, 16611310, 16869821, 16815313, 11752352); Phylloquinol; Oxidized dithiothreitol; 2,3-Epoxymenaquinone; Menatetrenone; 2,3-Epoxyphylloquinone

Gene Ontology:
Biological process: peptidyl-glutamic acid carboxylation; post-translational protein modification; drug metabolic process
Cellular component: endoplasmic reticulum membrane; integral to membrane
Molecular function: vitamin-K-epoxide reductase (warfarin-sensitive) activity

References:
PMID 14702039, PMID 15489334, PMID 12975309, PMID 14765194, PMID 14765195, PMID 15276181, PMID 15716279, PMID 16270630